Possible Homo sapiens genes, matched automatically to the figure's text: CUL1, MED25, MYC

Caption: The terminal regulation mechanism of jasmonic acid (JA) signaling: (A) the dynamic banlance of JAs. Metabolic and catabolic enzymes maintain a dynamic balance between JA and JA-Ile. Methyl jasmonate (MeJA) is formed by JA catalyzed by jasmonic acid carboxyl methyltransferase (JMT). JAR1 transforms JA into JA-Ile. JA-Ile is continuously oxidized twice by CYP94 P450 family enzymes to generate 12-OH-JA-Ile and 12-COOH-JA-Ile in turn. The amide bond of JA-Ile/12-OH-JA-Ile is broken by amide hydrolases (IAR3/ILL5/ILL6) to generate JA/12-OH-JA, respectively. JA can be directly hydroxylated to 12-OH-JA and further sulfated to form 12-HSO4-JA; (B) COI1 degradation pattern. Jasmonate receptor COI1 forms the SCFCOI1 complex with ASK1 and CUL1. Excessive COI1 protein is recruited and degraded by ubiquitination through the 26S proteasome pathway; (C) the inert and alternative splicing of JAZ-mediated JA attenuation pattern. JA signal suppressor JAZ protein can bind to NINJA protein and directly or indirectly recruit co-inhibitor TPL to inhibit the transcription of MYC2, thereby inhibiting the expression of JA-responsive genes. Inert JAZs (JAZ7, JAZ8, and JAZ13) have a conserved EAR domain that directly interacts with TPL. JAZ10.4, a variable splice of JAZ10, lacks the Jas motif and mediates desensitization to JA. MED25-recruited splicing factors PRP39a and PRP40a promote the correct splicing of JAZ genes and prevent the overproduction of splicing variants, thereby regulating the activation of JA signal; (D) bHLH-like protein-mediated JA attenuation pattern. bHLH IIId (JAM1/2/3, bHLH14) proteins compete with MYC-like TFs to bind the G-box element on the promoter of the JA response gene, inhibit the formation of the MYC2-MED25 complex, and negatively regulate the JA response. Arrows: activations; bar-headed arrows: repressions.
Paper: Jasmonate Signaling Pathway Modulates Plant Defense, Growth, and Their Trade-Offs. Cong Li, et al. Int J Mol Sci. 2022 Apr;23(7):3945. PMC8999811, F2
Pathway figure: Jasmonate Signaling Pathway Modulates Plant Defense, Growth, and Their Trade-Offs
